EEF1A2 (eukaryotic translation elongation factor 1 alpha 2)
Signalling relations curated in SPIKE. Organism: Homo sapiens.

- Interacts with: MAP3K3 (Y2H) [PMID 14743216, 17145710]; MAP3K1 (Y2H) [PMID 14743216, 17145710]; TRAF2 (Y2H) [PMID 14743216, 17145710]; TRAF6 (Y2H) [PMID 14743216, 17145710]; TNFRSF1B (Y2H) [PMID 14743216, 17145710]; CHUK (Y2H) [PMID 14743216, 17145710]; NFKB2 (Y2H) [PMID 14743216, 17145710]; NFKB1 (IP) [PMID 14743216]; CROT [PMID 14743216]; PRIM1 [PMID 14743216]; TRADD (Y2H) [PMID 14743216, 17145710]; IKBKG (Y2H) [PMID 14743216, 17145710]; EEF1B2 (Y2H) [PMID 17145710, 17353931]; EEF1D (Y2H) [PMID 17145710, 17353931]; VARS2 (IP) [PMID 17353931]; RELA (Y2H) [PMID 14743216, 17145710]; MAP3K8 (Y2H) [PMID 17145710]; TAB2 (Y2H) [PMID 14743216, 17145710]; RIPK3 (Y2H) [PMID 14743216, 17145710]; VARS1 (Y2H) [PMID 17145710, 17353931]; MPRIP [PMID 14743216]